Type: complex
Organism: Homo sapiens

Curated causal relations that act on it:
BUD23 (18S rRNA (guanine-N(7))-methyltransferase) is a component of [this complex].
  Evidence (PMID 34948388; Homo sapiens): Methylation is an essential epigenetic modification mainly catalysed by S-Adenosyl methionine-dependent methyltransferases (MTases). Several MTases require a cofactor for their metabolic stability and enzymatic activity. TRMT112 is a small evolutionary conserved protein that acts as a co-factor and activator for different MTases involved in rRNA, tRNA and protein methylation. Using a SILAC screen, we pulled down seven methyltransferases-N6AMT1, WBSCR22, METTL5, ALKBH8, THUMPD2, THUMPD3 and TRMT11-as interaction partners of TRMT112. We showed that TRMT112 stabilises all seven MTases in cells.

TRMT112 (Multifunctional methyltransferase subunit TRM112-like protein) is a component of [this complex].
  Evidence (PMID 34948388; Homo sapiens): Methylation is an essential epigenetic modification mainly catalysed by S-Adenosyl methionine-dependent methyltransferases (MTases). Several MTases require a cofactor for their metabolic stability and enzymatic activity. TRMT112 is a small evolutionary conserved protein that acts as a co-factor and activator for different MTases involved in rRNA, tRNA and protein methylation. Using a SILAC screen, we pulled down seven methyltransferases-N6AMT1, WBSCR22, METTL5, ALKBH8, THUMPD2, THUMPD3 and TRMT11-as interaction partners of TRMT112. We showed that TRMT112 stabilises all seven MTases in cells.

Regulated entity: BUD23-TRM112 methyltransferase complex
Identifier: SIGNOR-C662
Members: BUD23, TRMT112